Cadherin-5 (gene CDH5, UniProt Q6URK6, BMDBP02753)

Organism: Bos taurus
Type: enzyme
General function: Involved in calcium ion binding
Specific function: Cadherins are calcium-dependent cell adhesion proteins. They preferentially interact with themselves in a homophilic manner in connecting cells; cadherins may thus contribute to the sorting of heterogeneous cell types. This cadherin may play a important role in endothelial cell biology through control of the cohesion and organization of the intercellular junctions. It associates with alpha-catenin forming a link to the cytoskeleton. Acts in concert with KRIT1 to establish and maintain correct endothelial cell polarity and vascular lumen. These effects are mediated by recruitment and activation of the Par polarity complex and RAP1B. Required for activation of PRKCZ and for localization of phosphorylated PRKCZ, PARD3, TIAM1 and RAP1B to the cell junction (By similarity).

Associated metabolites:
Calcium